Heme O biosynthesis in Protochlamydia amoebophila (strain UWE25)

Class: Porphyrin-containing compound metabolism

Sub-pathway: heme O from protoheme
Step 1 of 1: Protoheme IX farnesyltransferase, gene ctaB (pc1193), UniProt Q6MBY2, EC 2.5.1.141
  heme b + (2E,6E)-farnesyl diphosphate + H2O = Fe(II)-heme o + diphosphate [RHEA:28070]
  Location: Cell inner membrane; Multi-pass membrane protein
  Evidence for the pathway: by sequence model
